SBML model, repository hamzaco/GRNsPRL: Apoptosis Network (part 1 of 2)

Publication: PMID 19422837

To understand the design principles of the molecular interaction network associated with the irreversibility of cell apoptosis and the stability of cell surviving, we constructed a Boolean network integrating both the intrinsic and extrinsic pro-apoptotic pathways with pro-survival signal transduction pathways. We performed statistical analyses of the dependences of cell fate on initial states and on input signals. The analyses reproduced the well-known pro- and anti-apoptotic effects of key external signals and network components. We found that the external GF signal by itself did not change the apoptotic ratio from randomly chosen initial states when there is no external TNF signal, but can significantly offset apoptosis induced by the TNF signal. While a complete model produces the expected irreversibility of the apoptosis process, alternative models missing one or more of four selected inter-component connections indicate that the feedback loops directly involving the caspase 3 are essential for maintaining irreversibility of apoptosis. The feedback loops involving P53 showed compensating effects when those involving caspase 3 have been removed. The GF signal significantly increases the stability of the surviving states of the network. The apoptosis network seems to use different modules by design to control the irreversibility of the apoptosis process and the stability of the surviving states. Such a design may accommodate the needed plasticity for the network to adapt to different cellular environments: depending on the strength of external pro-surviving signals, apoptosis can be induced either easily or difficultly by pro-apoptotic signal of varying strengths, but proceed with invariable irreversibility.

Compartments: extracellular; cytosol

Species
- GF [extracellular]: symbol S_10; fixed
- TNF [extracellular]: symbol S_26; fixed
- TRAF2 [cytosol]: symbol S_1; initial 0; levels 0-1. TNF receptor-associated factor 2 [Homo sapiens(human)]
- Cas6 [cytosol]: symbol S_2; initial 0; levels 0-1. Caspase 6, apoptosis-related cysteine peptidase [Homo sapiens
- TNFR2 [cytosol]: symbol S_3; initial 0; levels 0-1. Tumor necrosis factor receptor superfamily, member 1B [Homo sapiens (human)]
- PI3K [cytosol]: symbol S_4; initial 0; levels 0-1. Phosphatidylinositol-4,5-bisphosphate 3-kinase, catalytic subunit alpha [Homo sapiens(human)]
- DNADamageEvent [cytosol]: symbol S_5; initial 0; levels 0-1. Represents damage to DNA [1].
- A20 [cytosol]: symbol S_6; initial 0; levels 0-1. AN1-type zinc finger protein 5 UniProt ID: O76080 alternative names:
- Cas7 [cytosol]: symbol S_7; initial 0; levels 0-1. Caspase 7, apoptosis-related cysteine peptidase [Homo sapiens
- TRADD [cytosol]: symbol S_8; initial 0; levels 0-1. TNFRSF1A-associated via death domain [Homo sapiens (human)]
- Cas12 [cytosol]: symbol S_9; initial 0; levels 0-1. Caspase 12(gene/pseudogene) [Homo sapiens
- AKT [cytosol]: symbol S_11; initial 0; levels 0-1.
- GFR [cytosol]: symbol S_12; initial 0; levels 0-1. Represents "growth family receptors" in the Apoptosis Network [1].
- Apoptosis [cytosol]: symbol S_13; initial 0; levels 0-1. programmed cell death
- PTEN [cytosol]: symbol S_14; initial 0; levels 0-1. Phosphatase and tensin homolog
- MEKK1 [cytosol]: symbol S_15; initial 0; levels 0-1. Mitogen-activated protein kinase kinase kinase 1, E3 ubiquitin protein ligase UniProt ID: Q13233
- Apaf1 [cytosol]: symbol S_16; initial 0; levels 0-1. Apoptotic peptidase activating factor 1 [Homo sapiens(human)] Uniprot ID: O14727
- Cas9 [cytosol]: symbol S_17; initial 0; levels 0-1. Caspase 9, apoptosis-related cysteine peptidase [Homo sapiens
- IkB [cytosol]: symbol S_18; initial 0; levels 0-1. Represents the inhibitor of nuclear factor kappa-B. Inhibitor of nuclear factor kappa-B kinase subunit beta UniProt ID: O14920 Gene Name:&nb
- PIP2 [cytosol]: symbol S_19; initial 0; levels 0-1. Phosphatidylinositol-4,5-biphosphate Molecular Formula: C9
- cFLIP [cytosol]: symbol S_20; initial 0; levels 0-1. CASP8 and FADD-like apoptosis regulator [Homo sapiens(human)]
- NFkB [cytosol]: symbol S_21; initial 0; levels 0-1. Referring to p65(RelA):p50 heterodimers in this context [1]. Nuclear factor
- Mdm2 [cytosol]: symbol S_22; initial 0; levels 0-1. MDM2 oncogene, E3 ubiquitin protein ligase [Homo sapiens (human)]
- BAD [cytosol]: symbol S_23; initial 0; levels 0-1. BCL2-associated agonist of cell death [Homo sapiens (human)]
- PIP3 [cytosol]: symbol S_24; initial 0; levels 0-1. Phosphatidylinositol Triphosphate PubChem ID:
- JNK [cytosol]: symbol S_25; initial 0; levels 0-1. Mitogen-activated protein kinase 8 [Homo sapiens (human)]
- IKK [cytosol]: symbol S_27; initial 0; levels 0-1. Inhibitor of kappa light polypeptide gene enhancer in B-cells, kinase beta [Homo sapiens(human)]
- JNKK [cytosol]: symbol S_28; initial 0; levels 0-1. Mitogen-activated protein kinase kinase 4 [Homo sapiens (human)]
- TNFR1 [cytosol]: symbol S_29; initial 0; levels 0-1. Tumor necrosis factor receptor superfamily, member 1A [Homo sapiens (human)]
- IAP [cytosol]: symbol S_30; initial 0; levels 0-1. baculoviral IAP repeat-containing 2 (BIRC2) UniProt Accession ID: Q13490 baculoviral IAP repeat-containing 3 (BIRC3) UniProt Accession ID: Q13489 baculoviral IAP repeat-containing 4 (BIRC4)